# acbd5a, acyl-CoA binding domain containing 5a (Danio rerio)

Lipid-related gene in the LIPID MAPS Proteome Database (LMP011988). Gene ID 553674. UniProt Q502L1.

Synonyms: zgc:112043
Alternate names: acyl-CoA-binding domain-containing protein 5A; acyl-Coenzyme A binding domain containing 5a
Function: Acyl-CoA binding protein which acts as the peroxisome receptor for pexophagy but is dispensable for aggrephagy and nonselective autophagy. Binds medium- and long-chain acyl-CoA esters (By similarity). {ECO:0000250}.
Similarity: Belongs to the ATG37 family. {ECO:0000305}.
Similarity: Contains 1 ACB (acyl-CoA-binding) domain. {ECO:0000255 PROSITE-ProRule:PRU00573}.
Subcellular Location: Membrane {ECO:0000305}; Single-pass membrane protein {ECO:0000305}.
GO function: fatty-acyl-CoA binding (IEA); lipid binding (IEA)
GO process: autophagy (IEA); transport (IEA)
GO component: integral component of membrane (IEA)
Domains: Acyl-CoA-binding protein, ACBP; Acyl-CoA-binding protein, ACBP, conserved site; FERM/acyl-CoA-binding protein, 3-helical bundle; Membrane-associated diazepam binding inhibitor